A compound

Properties
  Formula: C20H12
  Exact mass: 252.0939
  Mol weight: 252.31

The compound described above: Benzo[j]fluoranthene
KEGG compound C19196

Cross-references
  CAS: 205-82-3
  PubChem: 124489868
  ChEBI: 82291
